H16_B1468 regulon
Cupriavidus taiwanensis, RegPrecise 3

Regulator family: GntR/MocR
Regulator locus tag: RALTA_B1733
Regulog: H16_B1468 - Ralstonia
Regulator type: Transcription factor
Size: 4 genes in 3 operons
Method: comparative genomics reconstruction; positions are relative to the first gene's start codon

Regulated operons:
Operon fdhA2
  Site: CACTGTACTCCCTGC-(10)-ATTTGTACACACCGG at -147 (score 8.3)
  fdhA2 (RALTA_B1736): Putative formate dehydrogenase oxidoreductase protein
Operon cydA-cydB
  Site: AACTGAGCTTGCCCA-(10)-AACTGTATCCCTGCC at -123 (score 6.5)
  cydA (RALTA_B1725): Cytochrome bd ubiquinol oxidase, subunit I
  cydB (RALTA_B1726): Cytochrome bd ubiquinol oxidase, subunit II
Operon moaA
  Site: AACTGTTCTGCTTGC-(10)-CTTTGTACGCCTGCG at -130 (score 6.5)
  moaA (RALTA_B1731): molybdopterin biosynthesis protein
